sulfate(out) + 3 Na(+)(out) = sulfate(in) + 3 Na(+)(in)
Rhea reaction RHEA:71951

Participants:
- sulfate (outside): CHEBI:16189; formula O4S, charge -2; SMILES O=S(=O)([O-])[O-]
- 3 x Na(+) [sodium(1+)] (outside): CHEBI:29101; formula Na, charge 1; SMILES [Na+]
- sulfate (inside): CHEBI:16189; formula O4S, charge -2; SMILES O=S(=O)([O-])[O-]
- 3 x Na(+) [sodium(1+)] (inside): CHEBI:29101; formula Na, charge 1; SMILES [Na+]
Reaction SMILES (left to right): O=S(=O)([O-])[O-].[Na+].[Na+].[Na+]>>O=S(=O)([O-])[O-].[Na+].[Na+].[Na+]
Status: approved, transport across a membrane, chemically balanced.

Enzymes curated in Swiss-Prot (4 proteins, 3 organisms):
- Homo sapiens (Human): SLC13A1, Solute carrier family 13 member 1 (Q9BZW2; experimental; PMID:11161786, PMID:38552027, PMID:39576865); SLC13A4, Solute carrier family 13 member 4 (Q9UKG4; experimental; PMID:10535998, PMID:15607730)
- Mus musculus (Mouse): Slc13a1, Solute carrier family 13 member 1 (Q9JHI4; experimental; PMID:10766815)
- Rattus norvegicus (Rat): Slc13a1, Solute carrier family 13 member 1 (Q07782; experimental; PMID:7690140, PMID:7816544, PMID:8175644)

Literature: PMID:11161786, PMID:8175644, PMID:24193406
